Reaction: nucleobase (MNXM65016) [side 1] + D-Ribosyl-base (MNXM730845) [side 2] = nucleobase (MNXM65016) [side 2] + D-Ribosyl-base (MNXM730845) [side 1]
Mass and charge balanced. Transport between compartments.

The same reaction in each source database:
- KEGG: D-Ribosyl-base [outside] + Base [inside] <=> D-Ribosyl-base [inside] + Base [outside]

Names: nucleoside:purine(pyrimidine) D-ribosyltransferase; nucleoside ribosyltransferase
EC numbers: 2.4.2.5 (nucleoside ribosyltransferase)
Source identifiers: KEGG R03852#2
MetaNetX MNXR108478
